4-methylumbelliferone sulfate + phenol = phenyl sulfate + 4-methylumbelliferone
Rhea reaction RHEA:79263

Left side:
- 4-methylumbelliferone sulfate [4-methylumbelliferone sulfate(1−)]: CHEBI:144581; formula C10H7O6S, charge -1; SMILES Cc1cc(=O)oc2cc(OS(=O)(=O)[O-])ccc12
- phenol: CHEBI:15882; formula C6H6O, charge 0; SMILES Oc1ccccc1
Right side:
- phenyl sulfate: CHEBI:85289; formula C6H5O4S, charge -1; SMILES O=S(=O)([O-])Oc1ccccc1
- 4-methylumbelliferone: CHEBI:17224; formula C10H8O3, charge 0; SMILES Cc1cc(=O)oc2cc(O)ccc12
Reaction SMILES (left to right): CC1=CC(=O)O/C2=C\C(OS(=O)(=O)[O-])=C/C=C\12.OC1=CC=CC=C1>>O=S(=O)([O-])OC1=CC=CC=C1.CC1=CC(=O)O/C2=C\C(O)=C/C=C\12
Status: approved, chemically balanced.
Gene Ontology function: GO:0047686 arylsulfate sulfotransferase activity
Specific form of: an aryl sulfate + a phenol = an aryl sulfate + a phenol (RHEA:51072)

Enzymes curated in Swiss-Prot (2 proteins, 2 organisms):
- Escherichia coli O6:H1 (strain CFT073 / ATCC 700928 / UPEC): assT, Arylsulfate sulfotransferase AssT (Q8FDI4; experimental; PMID:19036922, PMID:24601529)
- Lelliottia amnigena (Enterobacter amnigenus): astA, Arylsulfate sulfotransferase AssT (Q9XDP2; experimental; PMID:10600454)

Literature: PMID:19036922, PMID:10600454
